Pathway: trans-cinnamate biosynthesis
Organism: Populus kitakamiensis (Aspen) (Populus sieboldii x Populus grandidentata)

Class: Phenylpropanoid metabolism

Sub-pathway: trans-cinnamate from L-phenylalanine
Step 1 of 1: Phenylalanine ammonia-lyase G1, gene PALG1, UniProt P45731, EC 4.3.1.24
  L-phenylalanine = (E)-cinnamate + NH4(+) [RHEA:21384]
  Location: Cytoplasm
  Evidence for the pathway: curator inference
Step 1 of 1: Phenylalanine ammonia-lyase G2B, gene PALG2B, UniProt Q43052, EC 4.3.1.24
  L-phenylalanine = (E)-cinnamate + NH4(+) [RHEA:21384]
  Location: Cytoplasm
  Evidence for the pathway: curator inference
Step 1 of 1: Phenylalanine ammonia-lyase G4, gene PALG4, UniProt Q40910, EC 4.3.1.24
  L-phenylalanine = (E)-cinnamate + NH4(+) [RHEA:21384]
  Location: Cytoplasm
  Evidence for the pathway: curator inference
